Pathway figure: Obesity Due to Steroid Receptor Coactivator-1 Deficiency Is Associated With Endocrine and Metabolic Abnormalities
Paper: Obesity Due to Steroid Receptor Coactivator-1 Deficiency Is Associated With Endocrine and Metabolic Abnormalities. Tessa M Cacciottolo, et al. J Clin Endocrinol Metab. 2022 Jun;107(6):e2532-e2544. PMC9113786, F1
Text mining of the figure suggests these Homo sapiens genes: POMC, STAT3, LEPR
Text mining of the figure suggests these Mus musculus genes: Pomc, Stat3, Lepr

Caption: Obesity-associated SRC-1 variants. A, SRC-1 modulates the leptin signaling pathway. On leptin binding, the leptin receptor (LEPR) phosphorylates JAK2, which in turn activates STAT3. Phosphorylated STAT3 (pSTAT3) dimerizes and translocates to the nucleus, where it binds to the POMC promoter. SRC-1 and other coactivators are recruited as part of a coactivator/corepressor complex and initiate transcription of the neuropeptide Pro-opiomelanocortin (POMC), which reduces food intake in the fed state. B, Rare variants in SRC-1 identified in individuals with severe early-onset obesity. Variants previously reported () and found to cause a loss of function are denoted in black and located above the protein; newly identified variants are denoted in gray, below the protein. AD, activating domains 1 and 2; bHLH, basic helix-loop-helix; HAT, histone acetyl transferase domain; NRID, nuclear receptor interacting domain; PAS, Per-Arnt-Sim (A and B) domains; SRC-1, steroid receptor coactivator-1.
